Complex: ELK1-SRF-ELK4 complex
Species: Homo sapiens
Database: CORUM
Functions: regulation of DNA-templated transcription; regulation of RNA biosynthetic process
Purification: electrophoretic mobility shift assay
Reference: PMID 7540136

Subunits (3):
- ELK4 (ETS transcription factor ELK4): ETS domain-containing protein Elk-4
- ELK1 (ETS transcription factor ELK1): ETS domain-containing protein Elk-1
- SRF (serum response factor): Serum response factor
